# Arsenate Detoxification (SMP0121123, PW122396)

Organism: Homo sapiens
Category: Metabolite Pathway / Metabolic

## Summary
Arsenate is a compound similar to phosphate, but containing an arsenic atom instead of the phosphorous. As such, it is treated similarly to a phosphate ion. However, if the arsenate replaces inorganic phosphates in glycolysis, it allows glycolysis to proceed, but does not generate ATP, uncoupling glycolysis. It can also bind to lipoic acid in the Krebs cycle, leading to a greater loss of ATP. Arsenate can enter into the cell via aquaporins 7 and 9, as well as facilitated glucose transporter members 1 and 4 of solute carrier family 2, and does so by diffusion. Once inside the cell, the arsenate can be converted to arsenite via the glutathione S-transferase omega-1 enzyme, or it can be converted to ribose-1-arsenate via the purine nucleoside phosphorylase. Ribose-1-arsenate then can spontaneously form arsenite through a reaction involving hydrogen and dihydrolipoate. After arsenite has been formed by either of these methods, arsenite methyltransferase catalyzes its formation into methylarsonate. From here, it forms methylarsonite via the glutathione S-transferase omega-1 enzyme again. The methylarsonite reacts with S-adenosylmethionine, catalyzed by arsenite methyltransferase, in order to become dimethylarsinate. Finally, the compound once again interacts with the glutathione S-transferase omega-1 enzyme to form dimethylarsinous acid, the final compound in this pathway.

## Proteins
Solute carrier family 2, facilitated glucose transporter member 1 (SLC2A1, P11166); Purine nucleoside phosphorylase (PNP, P00491); Solute carrier family 2, facilitated glucose transporter member 4 (SLC2A4, P14672); Aquaporin-9 (AQP9, O43315); Aquaporin-7 (AQP7, O14520); Glutathione S-transferase omega-1 (GSTO1, P78417); Arsenite methyltransferase (AS3MT, Q9HBK9); an oxidized glutaredoxin

## Metabolites
(R)-lipoic acid; Arsenate; Arsenite; D-ribofuranose; Dihydrolipoate; Dimethylarsinate; Dimethylarsinous acid; Glutathione; Hydrogen Ion; Methylarsonate; Methylarsonite; Oxidized glutathione; Ribose-1-arsenate; S-Adenosylhomocysteine; S-Adenosylmethionine; Water; a purine base; a purine ribonucleoside; a reduced glutaredoxin; oxidized electron acceptor; reduced electron acceptor

## Reactions and transport
1. Transport: Arsenate [Extracellular Space] <=> Arsenate [Cytoplasm]; transporter: Aquaporin-9 (AQP9), Aquaporin-7 (AQP7), Solute carrier family 2, facilitated glucose transporter member 4 (SLC2A4), Solute carrier family 2, facilitated glucose transporter member 1 (SLC2A1)
2. Arsenate + a purine ribonucleoside => a purine base + Ribose-1-arsenate; catalyst: Purine nucleoside phosphorylase (PNP)
3. Dihydrolipoate + Hydrogen Ion + Ribose-1-arsenate => D-ribofuranose + (R)-lipoic acid + Arsenite; spontaneous
4. Arsenite + S-Adenosylmethionine => S-Adenosylhomocysteine + Hydrogen Ion + Methylarsonate; catalyst: Arsenite methyltransferase (AS3MT); EC 2.1.1.137; in Cytosol
5. 2 Glutathione + Methylarsonate => Oxidized glutathione + Methylarsonite; catalyst: Glutathione S-transferase omega-1 (GSTO1); EC 1.20.4.2; in Cytosol
6. Methylarsonite + S-Adenosylmethionine => Dimethylarsinate + S-Adenosylhomocysteine + 2 Hydrogen Ion; catalyst: Arsenite methyltransferase (AS3MT); EC 2.1.1.137; in Cytosol
7. Dimethylarsinate + Hydrogen Ion + reduced electron acceptor => Dimethylarsinous acid + oxidized electron acceptor + Water; catalyst: Glutathione S-transferase omega-1 (GSTO1); EC 1.20.4.2; in Cytosol
8. Arsenate + a reduced glutaredoxin + Hydrogen Ion => Water + an oxidized glutaredoxin + Arsenite; catalyst: Glutathione S-transferase omega-1 (GSTO1); EC 1.20.4.2

## References
PMID 12505313, PMID 11790780, PMID 15808521, PMID 9131259, PMID 15276412, PMID 18789529, PMID 6750413, PMID 367316, PMID 10328340, PMID 518594, PMID 16407288, PMID 18334919, PMID 15164054, PMID 10783391, PMID 12928150, PMID 17974005